Organism: Homo sapiens

Regulation collected from pathway and interaction resources:
1. BAIAP2 (BAR/IMD domain-containing adapter protein 2) activates [this gene product] [HINT, Wang; PMID 33961781, 35271311]
2. RAC1 (Ras-related C3 botulinum toxin substrate 1) inhibits (majority of sources) or activates [this gene product] [ACSN, Wang; PMID 12181570]
3. Signalling regulators without a cited paper, each activates [this gene product]: ABL1 [Wang]
4. Signalling regulators without a cited paper, each inhibits [this gene product]: RAC2, RAC3 [Wang]
5. TP53 (Cellular tumor antigen p53) induces transcription of [this gene product] [ExTRI, TRRUST, DoRothEA confidence D; PMID 15856024, 17245118]
6. AR (Androgen receptor) regulates transcription of [this gene product] [HTRIdb; PMID 20610535]
7. FOXD3 (Forkhead box protein D3) induces transcription of [this gene product] [TRRUST, DoRothEA confidence D; PMID 23058321]
8. FOXP3 (Forkhead box protein P3) regulates transcription of [this gene product] [HTRIdb; PMID 20554955]
9. Binding partners, no direction known: ABI1 [HPRD, SPIKE, Wang; PMID 15048123]; ABI3 [HPRD, SPIKE; PMID 17101133]; BRK1 [HPRD, Wang; PMID 8605018]; FMR1 [HINT, HPRD, Lit-BM-17, SPIKE; PMID 11438699, 12837692]; FXR1 [HPRD, SPIKE; PMID 11438699]; FXR2 [HPRD, SPIKE; PMID 11438699, 16713569]; GAS7 [DOMINO, SPIKE; PMID 16055720]; NCKAP1 [HINT, HPRD, IntAct, SPIKE, Wang; PMID 33961781, 35271311, 15048123, 16055720, 8605018]

Intercellular roles and location: intracellular

Target: CYFIP2
Identifier: Q96F07
Protein name: Cytoplasmic FMR1-interacting protein 2